Organism: Streptomyces griseus subsp. griseus (strain JCM 4626 / CBS 651.72 / NBRC 13350 / KCC S-0626 / ISP 5235)

Sub-pathway: L-seryl-tRNA(Sec) from L-serine and tRNA(Sec)
Step 1 of 1: Serine--tRNA ligase, gene serS (SGR_3630), UniProt B1VP80, EC 6.1.1.11
  tRNA(Ser) + L-serine + ATP = L-seryl-tRNA(Ser) + AMP + diphosphate + H(+) [RHEA:12292]
  tRNA(Sec) + L-serine + ATP = L-seryl-tRNA(Sec) + AMP + diphosphate + H(+) [RHEA:42580]
  Location: Cytoplasm
  Function: Catalyzes the attachment of serine to tRNA(Ser). Is also able to aminoacylate tRNA(Sec) with serine, to form the misacylated tRNA L-seryl-tRNA(Sec), which will be further converted into selenocysteinyl-tRNA(Sec).
  Evidence for the pathway: by sequence model

Pathway: selenocysteinyl-tRNA(Sec) biosynthesis (aminoacyl-trna biosynthesis) in Streptomyces griseus subsp. griseus (strain JCM 4626 / CBS 651.72 / NBRC 13350 / KCC S-0626 / ISP 5235).
